Cellular protection mechanism conferred by Nrf2-ARE pathway after intracerebral hemorrhage (ICH)
Research Progress in Understanding the Relationship Between Heme Oxygenase-1 and Intracerebral Hemorrhage. Qian-Qian Li, et al. Front Neurol. 2018;9:682. PMC6109777, Figure 4

Schematic representation of cellular protection mechanism conferred by Nrf2-ARE pathway after intracerebral hemorrhage (ICH). Under normal conditions, Nrf2 forms a complex with actin-bound Keap1 and Cullin 3, which are isolated in the cytoplasm. Heme released after ICH, along with LPS and oxidative stress, can induce reactive oxygen species (ROS), which can induce and mediate dissociation of the Nrf2-Keap1 complex. Then, Nrf2 translocates to the nucleus and heterodimerizes with Maf. Subsequently, Nrf2 binds to antioxidant response elements (ARE) in the promoter regions of HO-1 and other target genes, activating transcription. Bach1 is an inhibitor of the Nrf2-ARE signaling pathway; thus, the removal of Bach1 is a prerequisite for transcription of this pathway.

Possible Homo sapiens genes, matched automatically to the figure's text: SOD2, BACH1, KEAP1, CUL3, MAF, NQO1
